Ethanol effects on histone modifications
Homo sapiens pathway, WikiPathways WP3996
Classified as: altered histone modification pathway; fetal alcohol spectrum disorder

Ethanol effects on histone modifications which contribute to the development of fetal alcohol syndrome.
Pathway based on Chater-Diehl et al. 2017.

Proteins on this pathway have targeted assays available via the CPTAC Assay Portal.

How the pathway is wired (the order is not curated; it follows the arrows of the diagram):
1. dTMP => Pyrimidines
2. Pyrimidines => Nucleic acids
3. Folic acid => Dihydrofolate (catalysed by SLC19A1)
4. Dihydrofolate => Tetrahydrofolate (catalysed by DHFR)
5. Tetrahydrofolate => 5,10-MTHF + Glycine (with L-Serine)
6. 5,10-MTHF => 5-MTHF (catalysed by MTHFR)
7. 5,10-MTHF => Dihydrofolate + dTMP (catalysed by TYMS; with dUMP)
8. 5-MTHF => Tetrahydrofolate (catalysed by MTR)
9. Ethanol -| MTR
10. Ethanol -| SLC19A1
11. Ethanol -| (MAT III, MAT1A)
12. Ethanol -| (HDAC2, HDAC1, HDAC3, HDAC4, HDAC5, HDAC6, HDAC7, HDAC8, HDAC9, HDAC10)
13. Ethanol => Acetaldehyde + Reactive oxygen species (catalysed by (ADH1B, CYP2E1, ADH1A, ADH1C))
14. Acetaldehyde => Acetate + Reactive oxygen species (catalysed by (ALDH1A1, ALDH2, ALDH1A2, ALDH1A3))
15. Acetate => Acetyl-CoA (catalysed by ACSS2)
16. Acetyl-CoA => Coenzyme A + Acetylated histones (with Histones; catalysed by (ELP3, ATF2, KAT2B, HAT1))
17. Reactive oxygen species -> Mitochondrial damage [mitochondria]
18. Mitochondrial damage [mitochondria] -> Reactive oxygen species
19. Homocysteine => L-Methionine (catalysed by MTR)
20. L-Methionine => S-Adenosylmethionine (catalysed by (MAT III, MAT1A))
21. S-Adenosylmethionine => S-Adenosylhomocysteine + Methylated histones (catalysed by EHMT2)
22. S-Adenosylhomocysteine => Homocysteine (catalysed by AHCY)
23. Acetylated histones => Histones (catalysed by (HDAC2, HDAC1, HDAC3, HDAC4, HDAC5, HDAC6, HDAC7, HDAC8, HDAC9, HDAC10))
24. Acetylated histones -> Acetylated histones

Members (31): ELP3, AHCY, TYMS, DHFR, MTHFR, EHMT2, ATF2, HDAC2, KAT2B, MTR, MAT1A, HDAC1, HAT1, SLC19A1, ACSS2, ADH1B, CYP2E1, ADH1A, ALDH1A1, ALDH2, ADH1C, ALDH1A2, ALDH1A3, HDAC3, HDAC4, HDAC5, HDAC6, HDAC7, HDAC8, HDAC9, HDAC10

Compounds: Homocysteine, L-Serine, dTMP, dUMP, S-Adenosylhomocysteine, Tetrahydrofolate, Folic acid, S-Adenosylmethionine, Ethanol, Nucleic acids, L-Methionine, Pyrimidines, 5,10-MTHF, Glycine, Dihydrofolate, 5-MTHF, Acetaldehyde, Acetate, Acetyl-CoA, Coenzyme A, Reactive oxygen species

Diagram labels: 1. EtOH reduces histone methylation via one-carbon metabolism; Histone deacetylases; 2. EtOH increases histone acetylation via oxidative stress and increase of acetate levels; Histone acetyltransferases
Notes on components:
- KAT2B: also known as PCAF
- SLC19A1: Formerly known as RFC1
References:
- Chater-Diehl EJ et al. (2017) Changes to histone modifications following prenatal alcohol exposure: An emerging picture. Alcohol. PMID 28431792
- Lee KK et al. (2007) Histone acetyltransferase complexes: one size doesn't fit all Nat Rev Mol Cell Biol.. PMID 17380162